Pathway: dUMP biosynthesis
Organism: Mycobacterium sp. (strain MCS)

Class: Pyrimidine metabolism

Sub-pathway: dUMP from dCTP
Step 1 of 1: dCTP deaminase, dUMP-forming, gene dcd (Mmcs_0430), UniProt Q1BEY3, EC 3.5.4.30
  dCTP + 2 H2O = dUMP + NH4(+) + diphosphate [RHEA:19205]
  Function: Bifunctional enzyme that catalyzes both the deamination of dCTP to dUTP and the hydrolysis of dUTP to dUMP without releasing the toxic dUTP intermediate.
  Evidence for the pathway: by sequence model
